Glycolysis in an organism that the file does not name
Subsystem of OptFlux repository model iBif452, a genome-scale metabolic model of an organism that the file does not name. It holds 19 reactions and 23 genes.

- D-Fructose 1,6-bisphosphate_C6H14O12P2 <-> Dihydroxyacetone phosphate_C3H7O6P + Glyceraldehyde 3-phosphate_C3H7O6P in the cytosol. fructose-bisphosphate aldolase (EC 4.1.2.13), encoded by BIFADO_00232.
- Dihydroxyacetone phosphate_C3H7O6P <-> Glyceraldehyde 3-phosphate_C3H7O6P in the cytosol. triose-phosphate isomerase (EC 5.3.1.1), encoded by BIFADO_01150.
- Phosphate_H3O4P + Glyceraldehyde 3-phosphate_C3H7O6P + NAD+_C21H27N7O14P2 <-> H+ + 3-Phospho-D-glyceroyl phosphate_C3H8O10P2 + NADH_C21H29N7O14P2 in the cytosol. glyceraldehyde-3-phosphate dehydrogenase (EC 1.2.1.12), encoded by BIFADO_02178.
- Ethanol_C2H6O + NAD+_C21H27N7O14P2 <-> H+ + NADH_C21H29N7O14P2 + Acetaldehyde_C2H4O in the cytosol. alcohol dehydrogenase (ethanol) (EC 1.1.1.1), encoded by BIFADO_00569.
- ATP_C10H16N5O13P3 + 3-Phospho-D-glycerate_C3H7O7P <-> ADP_C10H15N5O10P2 + 3-Phospho-D-glyceroyl phosphate_C3H8O10P2 in the cytosol. phosphoglycerate kinase (EC 2.7.2.3), encoded by BIFADO_01149.
- ADP_C10H15N5O10P2 + H+ + Phosphoenolpyruvate_C3H5O6P -> ATP_C10H16N5O13P3 + Pyruvate_C3H4O3 in the cytosol. pyruvate kinase (EC 2.7.1.40), encoded by BIFADO_01342.
- ATP_C10H16N5O13P3 + D-Glucose_C6H12O6 -> ADP_C10H15N5O10P2 + H+ + D-Glucose 6-phosphate_C6H13O9P in the cytosol. polyphosphate glucokinase (EC 2.7.1.63), encoded by BIFADO_01985.
- D-Glucose 6-phosphate_C6H13O9P <-> D-Fructose 6-phosphate_C6H13O9P in the cytosol. glucose-6-phosphate isomerase (EC 5.3.1.9), encoded by BIFADO_00460.
- Phosphate_H3O4P + D-Fructose 6-phosphate_C6H13O9P -> H2O_H2O + Acetyl phosphate_C2H5O5P + D-Erythrose 4-phosphate_C4H9O7P in the cytosol. fructose-6-phosphate phosphoketolase (EC 4.1.2.22), encoded by BIFADO_01330.
- D-Glycerate 2-phosphate_C3H7O7P <-> H2O_H2O + Phosphoenolpyruvate_C3H5O6P in the cytosol. enolase (EC 4.2.1.11), encoded by BIFADO_01010.
- D-Glucose 1-phosphate_C6H13O9P <-> D-Glucose 6-phosphate_C6H13O9P in the cytosol. phosphoglucomutase (EC 5.4.2.2), encoded by BIFADO_00621.
- ATP_C10H16N5O13P3 + H+ + D-Glucose 1-phosphate_C6H13O9P -> ADPglucose_C16H23N5O15P2 + Diphosphate_H4O7P2 in the cytosol. glucose-1-phosphate adenylyltransferase (EC 2.7.7.27), encoded by BIFADO_01297. Closed in the default model.
- ADPglucose_C16H23N5O15P2 -> ADP_C10H15N5O10P2 + H+ + glycogen_C6H10O5 in the cytosol. glycogen synthase (ADPGlc) (EC 2.4.1.21), encoded by BIFADO_01255. Closed in the default model.
- Phosphate_H3O4P + glycogen_C6H10O5 <-> D-Glucose 1-phosphate_C6H13O9P in the cytosol. glycogen phosphorylase (EC 2.4.1.1), encoded by BIFADO_00189.
- glycogen_C6H10O5 -> branching glycogen_C6H10O5 in the cytosol. 1,4-alpha-glucan branching enzyme (glycogen to  bglycogen) (EC 2.4.1.18), encoded by BIFADO_01354. Closed in the default model.
- Phosphate_H3O4P + branching glycogen_C6H10O5 -> D-Glucose 1-phosphate_C6H13O9P in the cytosol. glycogen phosphorylase (EC 2.4.1.1), encoded by BIFADO_00189. Closed in the default model.
- branching glycogen_C6H10O5 -> glycogen_C6H10O5 in the cytosol. glycogen debranching enzyme (bglycogen to  glycogen) (EC 2.4.1.18), encoded by BIFADO_00560 and BIFADO_01336.
- D-Glycerate 2-phosphate_C3H7O7P <-> 3-Phospho-D-glycerate_C3H7O7P in the cytosol. phosphoglycerate mutase (EC 5.4.2.1), encoded by BIFADO_00081 and BIFADO_00085 and BIFADO_00641 and BIFADO_01318 and BIFADO_02496.
- H+ + NADP+_C21H28N7O17P3 + 2 Reduced ferredoxin_X <-> NADPH_C21H30N7O17P3 + 2 Oxidized ferredoxin_X in the cytosol. flavodoxin reductase (NADPH) (EC 1.19.1.1, 1.19.1.), encoded by BIFADO_00222.

Genes: BIFADO_00460, BIFADO_00232, BIFADO_01150, BIFADO_02178, BIFADO_01149, BIFADO_00081, BIFADO_00085, BIFADO_00641, BIFADO_01318, BIFADO_02496, BIFADO_01010, BIFADO_01342, BIFADO_00621, BIFADO_01985, BIFADO_00189, BIFADO_01354, BIFADO_01255, BIFADO_01297, BIFADO_00560, BIFADO_01336, BIFADO_01330, BIFADO_00569, BIFADO_00222